C1QA
Organism: Homo sapiens
Identifier: P02745
Protein name: Complement C1q subcomponent subunit A

Regulation collected from pathway and interaction resources:
C1QBP (Complement component 1 Q subcomponent-binding protein, mitochondrial) inhibits C1QA [HPRD, IntAct, SIGNOR; PMID 8195709, 28018340, 34804054]
HIPK3 (Homeodomain-interacting protein kinase 3) acts on C1QA [HPRD, PhosphoPoint, SPIKE; PMID 15231748]
Signalling regulators without a cited paper, each inhibits C1QA: SERPING1 [KEGG]
GATA1 (Erythroid transcription factor) represses transcription of C1QA [ExTRI, NTNU.Curated; PMID 22784578]
MAFB (Transcription factor MafB) induces transcription of C1QA [ExTRI, NTNU.Curated; PMID 22784578]
TRIM28 (Transcription intermediary factor 1-beta) regulates transcription of C1QA [PAZAR; PMID 17542650]
Binding partners, no direction known: C1QB [HINT, HPRD, IntAct, Lit-BM-17, Wang; PMID 12960167, 18250442, 20548024, 21054788, 28325905, 29449492, 32849513, 7240]; C1QC [HINT, HPRD, Lit-BM-17, Wang; PMID 12960167, 18250442, 20548024, 21054788, 28325905, 29449492, 32849513]; C1R [HINT, HPRD, Wang; PMID 10878362, 2372546]; C1S [HPRD, Wang; PMID 10878362]; PPP1CC [HINT, Lit-BM-17; PMID 21382349, 23080069]; PTX3 [HPRD, InnateDB; PMID 12645945, 9407058]; UBQLN2 [HuRI, IntAct; PMID 21988832, 32296183]

Intercellular roles and location: ecm, extracellular, secreted